Relations of Homo sapiens (24S)-24-hydroxycholesterol in Recon X, through Pathway Commons
These relations were computed from reaction records, so a cited paper may support only one of the underlying steps.

(24S)-24-hydroxycholesterol is produced from cholesterol [PMID 10377398, 11969205, 14640697].
(24S)-24-hydroxycholesterol is used to produce (24S)-7alpha,24-dihydroxycholesterol [PMID 10748047].